A biochemical reaction

Equation
trans,trans-Farnesyl diphosphate <=> Humulene + Diphosphate

Compounds
  Diphosphate (C00013, H4P2O7)
  trans,trans-Farnesyl diphosphate (C00448, C15H28O7P2)
  Humulene (C09684, C15H24)

Substrate-product pairs
  trans,trans-Farnesyl diphosphate / Humulene (RC02180)

Pathways
  Sesquiterpenoid and triterpenoid biosynthesis (map00909)

This reaction is (2E,6E)-farnesyl-diphosphate diphosphate-lyase (alpha-humulene-forming).
KEGG reaction R08373

Enzymes
  alpha-humulene synthase (EC 4.2.3.104)

Orthologs
  alpha-humulene/beta-caryophyllene synthase (TPS21, K14184): Arabidopsis TPS21

Cross-references
  RHEA: 31898
